Pathway figure: Resolving the Contradictory Functions of Lysine Decarboxylase and Butyrate in Periodontal and Intestinal Diseases
Paper: Resolving the Contradictory Functions of Lysine Decarboxylase and Butyrate in Periodontal and Intestinal Diseases. Martin Levine, et al. J Clin Med. 2021 Jun;10(11):2360. PMC8198195, F5
Text mining of the figure suggests these Homo sapiens genes: HBD, L2HGDH

Caption: Anaerobic pathways for butyrate synthesis. Major substrates are carbohydrates and the amino acids lysine and glutamate. The common pathway: crotonyl-CoA (yellow rectangle) is common to all 4 pathways. In most bacteria, crotonyl-CoA is metabolized by the terminal genes (red) to butyryl-CoA by butyryl-CoA dehydrogenase (Bcd) acting in reverse, and then to butyrate by butyryl-CoA/acetyl-CoA transferase (But). In a few bacteria, butyryl-CoA is first phosphorylated by butyrate phosphate butyryltransferase (Ptb) and then dephosphorylated to butyrate with butyrate kinase (Buk). (a) Acetyl-CoA (orange arrows): product of carbohydrate metabolism. Acetyl-CoA is converted to crotonyl-CoA using three enzymes: thiolase (Thl), hydroxybutyryl-dehydrogenase (Hbd), and crotonase/enoyl-CoA hydratase (Cro). (b) Glutarate (blue arrows): product of lysine or tryptophan metabolism []. Glutarate is converted to crotonyl-CoA by 2-hydroxyglutaratedehydrogenase (L2Hgdh) followed by glutaconate-CoA transferase (Gct), 2-hydroxyglutaryl-CoA dehydrogenase (HgCoAd), and glutaconyl-CoA decarboxylase (Gcd). (c) Lysine (gray arrows): unique path; lysine is metabolized to crotonyl-CoA by lysine 2,3-aminomutase (KamA), lysine 5,6-aminomutase (KamD), 3,5-diaminohexanoate dehydrogenase (Kdd), 3-keto-5-aminohexanoate cleavage enzymes (Kce), and 3-aminobutyryl-CoA ammonia lyase (Kal). In a few bacteria, acetoacetate may also be converted to butyrate using the enzyme butyryl-CoA acetoacetate-CoA transferase (Ato). (d) 4-Aminobutyrate/succinate (purple arrows from the bottom of the figure): 4-aminobutyrate (GABA) is a product of glutamine [], obtained by glutaminase removing the glutamine amide group to form glutamate. The glutamate amino group is removed by glutamate dehydrogenase to form succinate-semialdehyde and converted to crotonyl-CoA by 4-hydroxybutyrate-dehydrogenase (AbfH), butyryl-CoA-4-hydroxybutyrate-CoA transferase (4Hbt), and 4-hydroxybutyryl-dehydratase (AbfD). AbfD also possesses vinyl-acetyl-CoA isomerase activity (Isom). Not shown are how aspartate, arginine, and putrescine are converted to butyrate by the 4-aminobutyrate/succinate path. Aspartate is converted to succinate semi-aldehyde by three enzymes, namely, aspartate aminotransferase, fumarate transferase, and acyl-CoA transferase. Arginine is decarboxylated to agmatine, which is hydrolyzed to urea and putrescine. The putrescine reacts with ketoglutarate to produce 4-aminobutyraldehyde, which is oxidized to 4-aminobutyrate and metabolized like glutamine []. The common step of all four pathways is the synthesis of crotonyl-CoA, which precedes butyryl-CoA and butyrate. Adapted from [].
